Organisms with evidence: Spinacia oleracea
Source: PlantCyc 17.0

Reactions in order:
1. 2-dehydropantolactone + NADPH + H+ => (R)-pantolactone + NADP+ (EC 1.1.1.358, 1.1.1.168, 1.1.1.214)
   enzyme: oxopantoyl lactone reductase [Spinacia oleracea], gene not recorded; inhibited by 2-pyrrolidone, 4-hydroxy-2-oxobutyrolactone (uncompetitive). Note: This monomeric oxopantoyl lactose reductase purified to homogeneity from a crude extract of spinach leaves. The enzyme requires ATP-Mg. The enzyme was able to reduce oxopantoyl lactone but not oxopantoate. After 12 months at 4 ?C in 50% glycerol, a 10% loss in activity was observed. The enzyme was completely inactivated by heating at 56 ?C for 30 s even in the presence of 0.35 M anhydrous sodium sulfate. The same treatment performed directly with the crude extract did not significantly reduced the observed apparent activity.
2. (R)-pantolactone + β-alanine <=> H+ + (R)-pantothenate (EC 4.3.3)
   no enzyme is linked to this step in the database
3. (R)-pantothenate + ATP => H+ + (R)-4'-phosphopantothenate + ADP (EC 2.7.1.33)
   enzyme: pantothenate kinase [Arabidopsis thaliana], encoded by AT4G32180
   enzyme: pantothenate kinase 1 [Arabidopsis thaliana], encoded by AtCoaA (AT1G60440)

Genes (2): AT4G32180, AtCoaA

This is the pathway phosphopantothenate biosynthesis II

Identifier: PWY-3961
Pathway class: Phosphopantothenate Biosynthesis
Linked pathways: β-alanine -> uracil degradation I (reductive) -> β-alanine biosynthesis I -> β-alanine biosynthesis II
Expected taxonomic range: Magnoliopsida

Summary:
General Information: Pantothenate (vitamin B5) is the universal precursor for the synthesis of the 4'-phosphopantetheine moiety of coenzyme A and acyl carrier protein. Only plants and microorganisms can synthesize pantothenate de novo. In contrast to the bacterial biosynthesis of pantothenate (phosphopantothenate biosynthesis I), plant pathways for pantothenate formation are incomplete. Although in most plants and bacteria pantoate:β-alanine ligase catalyzes the formation of pantothenate from pantoate and β-alanine, another route of synthesis has been described in Spinacia oleracea where pantothenate can be formed using pantolactone in place of pantoate. Enzymes: Only one enzyme has been purified: 2-dehydropantolactone reductase. This enzyme was shown to be predominantly located in the chloroplast stroma suggesting that the formation of pantothenate via pantoyl lactone might be plastidic whereas pantoate-dependent pantothenate biosynthesis might be restricted to the cytosol.
